ITLN2: innate immunity interactions
Curated in InnateDB. Organism: Homo sapiens.

- ITLN2 interacts with POLR2F (transcriptional regulation; ITLN2 dna). chromatin immunoprecipitation assay, lymphocyte, Burkitt lymphoma cell line, PMID 23994473